Reaction: nitrite (MNXM107) + 8 H(+) (MNXM1) + 6 Reduced-ferredoxins (MNXM681091) = 6 Oxidized-ferredoxins (MNXM588581) + NH4(+) (MNXM729302) + 2 H2O (WATER)
Mass and charge balanced.

The same reaction in each source database:
- ModelSEED: 2 H2O + NH3 + 6 Oxidized-ferredoxins = 7 H+ + Nitrite + 6 Reduced-ferredoxins
- ModelSEED: 2 H2O + NH4+ + 6 Oxidized-ferredoxins = 7 H+ + Nitrite + 6 Reduced-ferredoxins

Names: ferredoxin-nitrite reductase; FERREDOXIN--NITRITE-REDUCTASE-RXN.c; ammonia:ferredoxin oxidoreductase; FERREDOXIN--NITRITE-REDUCTASE-RXN.d; ferredoxin--nitrite reductase
EC numbers: 1.7.7.1 (ferredoxin--nitrite reductase)
Source identifiers: ModelSEED rxn19701, ModelSEED rxn27852, ModelSEED rxn44906
MetaNetX MNXR175440
